Automatic matches of the figure's words to Mus musculus gene names (unchecked): Sp1, gs, Gs

Caption: Hypothetical mechanism of glucose sensing in the heart in response to hemodynamic or metabolic stress. A loss of synchronization between glucose influx into the cardiomyocyte and pyruvate oxidation during pressure overload results in accumulation of glyoclytic intermediates. The latter can cause an increased flux through the pentose phosphate pathway (via G6PDH or TKL) and the hexosamine biosynthethic pathway (via GFAT), resulting in accumulation in xylulose 5-phosphate and UDP N-acetyl glucosamine, respectively. These metabolites affect the activity of various enzymes and transcription factors for phosphorylation and/or glycosylation events.
Paper: Proposed Regulation of Gene Expression by Glucose in Rodent Heart. Martin E. Young, et al. Gene Regul Syst Bio. 2007;1:251-262. PMC2759127, F5
Pathway figure: Hypothetical mechanism of glucose sensing in the heart in response to hemodynamic or metabolic stress
